Pathway figure: Evasion of Host Antiviral Innate Immunity by Paramyxovirus Accessory Proteins
Paper: Evasion of Host Antiviral Innate Immunity by Paramyxovirus Accessory Proteins. Chongyang Wang, et al. Front Microbiol. 2021;12:790191. PMC8841848, F3
Possible Homo sapiens genes, matched automatically to the figure's text: IFNAR1, IFNAR2, JAK1, TYK2, STAT2, STAT1, IRF9, TRIM25
Possible Mus musculus genes, matched automatically to the figure's text: fa, Ifnar1, Ifnar2, Jak1, Tyk2, Stat2, Stat1, Irf9, Trim25

Caption: Paramyxoviruses accessory proteins-mediated evasion of the IFNAR-JAK-STAT signaling pathway. Following the binding of cytokines to the specific receptors, STATs are activated by members of the JAK family. Then they dimerize and translocate to the nucleus and regulate the expression of target genes, including ISGs. Accessory proteins from paramyxoviruses interact with adaptors to block the signal transduction, and some accessory proteins directly target ISGs to evade the innate immune responses. The V proteins of CDV, HeV, HPIV2, MeV, MuV, NiV, PIV5, PPRV, RPV, and SeV could inhibit STAT1/STAT2 mediated signaling pathways. The SeV C protein could inhibit IFNAR2, and the V proteins of MeV, NiV, PIV5, and SeV could inhibit TRIM25. The HPIV2 V protein could inhibit tetherin, the C proteins of MeV or SeV, and the MeV V protein could inhibit PKR. The PIV5 P and V proteins could inhibit the activation of PKR. Red solid lines indicate confirmed interactions between adaptors and accessory proteins, and red dashed lines indicate uncertain interactions or unknown underlying mechanisms; P, phosphate.
